Human-GEM: Ether lipid metabolism
Organism: Homo sapiens
16 reactions and 42 genes.

- 2 H+ + 2 NADPH + palmitoyl-CoA -> CoA + hexadecanol + 2 NADP+ in the peroxisome. alcohol-forming fatty acyl-CoA reductase (palmitoyl-CoA) (EC 1.2.1.84), encoded by FAR2 or FAR1. PMID 15220348. Rhea 36316; MetaNetX MNXR121134.
- 1-palmitoyl-dihydroxyacetone-phosphate + hexadecanol -> GO3P + H+ + palmitate in the peroxisome. glyceronephosphate O-acyltransferase (1-palmitoyl-dihydroxyacetone-phosphate) (EC 2.3.1.42), encoded by GNPAT. PMID 10215861, 10692424, 10415121.
- DHAP + palmitoyl-CoA -> 1-palmitoyl-dihydroxyacetone-phosphate + CoA in the peroxisome. glyceronephosphate O-acyltransferase (DHAP) (EC 2.3.1.42), encoded by GNPAT. PMID 10215861, 9536089, 11237722, 8186247. Rhea 40716; MetaNetX MNXR127626.
- GO3P + H+ + NADPH -> 1-hexadecylglycerol-3-phosphate + NADP+ in the cytosol. glyceronephosphate O-acyltransferase (GO3P) (EC 2.3.1.42), encoded by GNPAT. PMID 2335525.
- 2-acyl-1-alkyl-sn-glycero-3-phosphate + H2O -> 1-alkyl-2-acylglycerol + Pi in the cytosol. 1-Alkyl-2-acyl-sn-glycero-3-phosphate phosphohydrolase (EC 3.1.3.4), encoded by PLPP1 or LPIN2 or PLPPR2 or PLPPR4 or PLPPR3 or LPIN3 or LPIN1 or PLPP2 or PLPP5 or PLPP3 or PLPP4. KEGG R04162; MetaNetX MNXR108700.
- 1-alkyl-2-acylglycerol + CDP-choline -> 1-radyl-2-acyl-sn-glycero-3-phosphocholine + CMP + H+ in the cytosol. diacylglycerol cholinephosphotransferase (1-alkyl-2-acylglycerol) (EC 2.7.8.2), encoded by CHPT1 or CEPT1. KEGG R07389; MetaNetX MNXR95531.
- 1-radyl-2-acyl-sn-glycero-3-phosphocholine + H2O -> 1-organyl-2-lyso-sn-glycero-3-phosphocholine + H+ + fatty acid pool in the cytosol. plasmanylcholine 2-acylhydrolase (EC 3.1.1.4), encoded by PLA2G10 or PLA2G3 or PLA2G4C or PLA2G4A or PLA2G2D or PLA2G12A or PLA2G5 or PLA2G2F or PLA2G4D or PLB1 or PLA2G4F or PLA2G1B or PLAAT3 or PLA2G6 or PLA2G4E or PLA2G2A or PLA2G2E or PLA2G4B. KEGG R07387; MetaNetX MNXR111044.
- 1-organyl-2-lyso-sn-glycero-3-phosphocholine + acyl-CoA pool -> 1-radyl-2-acyl-sn-glycero-3-phosphocholine + CoA in the cytosol. Acyl-CoA:1-alkyl-sn-glycero-3-phosphocholine O-acyltransferase (EC 2.3.1.23), encoded by LPCAT2 or LPCAT3 or LPCAT1 or LPCAT4. KEGG R03438.
- 1-alkenyl-2-acylglycerol + CDP-ethanolamine <-> CMP + H+ + O-1-alk-1-enyl-2-acyl-sn-glycero-3-phosphoethanolamine in the cytosol. ethanolaminephosphotransferase (1-alkenyl-2-acylglycerol) (EC 2.7.8.1), encoded by CEPT1 or SELENOI. KEGG R07384; MetaNetX MNXR111041.
- H2O + O-1-alk-1-enyl-2-acyl-sn-glycero-3-phosphoethanolamine -> 1-(1-alkenyl)-sn-glycero-3-phosphoethanolamine + H+ + fatty acid pool in the cytosol. plasmenylethanolamine 2-acylhydrolase (EC 3.1.1.4), encoded by PLA2G10 or PLA2G3 or PLA2G4C or PLA2G4A or PLA2G2D or PLA2G12A or PLA2G5 or PLA2G2F or PLA2G4D or PLB1 or PLA2G4F or PLA2G1B or PLAAT3 or PLA2G6 or PLA2G4E or PLA2G2A or PLA2G2E or PLA2G4B. KEGG R07379.
- 1-(1-alkenyl)-sn-glycero-3-phosphoethanolamine + acyl-CoA pool -> CoA + O-1-alk-1-enyl-2-acyl-sn-glycero-3-phosphoethanolamine in the cytosol. Acyl-CoA:1-alkenylglycerophosphoethanolamine O-acyltransferase (EC 2.3.1.23), encoded by LPCAT2 or LPCAT3 or LPCAT1 or LPCAT4. KEGG R04413.
- H2O + O-1-alk-1-enyl-2-acyl-sn-glycero-3-phosphoethanolamine -> 2-acyl-1-(1-alkenyl)-sn-glycero-3-phosphate + ethanolamine + H+ in the cytosol. phospholipase D (O-1-alk-1-enyl-2-acyl-sn-glycero-3-phosphoethanolamine) (EC 3.1.4.4), encoded by PLD1 or PLD2. KEGG R07385; MetaNetX MNXR111042.
- 1-(1-alkenyl)-sn-glycero-3-phosphoethanolamine + H2O -> 1-(1-alkenyl)-sn-glycerol + ethanolamine-phosphate + H+ in the cytosol. Lysoplasmalogen ethanolamine phosphohydrolase (EC 3.1.4.38), no gene assigned. KEGG R07380; MetaNetX MNXR191295.
- 1-(1-alkenyl)-sn-glycero-3-phosphoethanolamine + H2O -> 1-(1-alkenyl)-sn-glycero-3-phosphate + ethanolamine + H+ in the cytosol. 1-(1-Alkenyl)-sn-glycero-3-phosphoethanolamine ethanolaminehydrolase (EC 3.1.4.39), encoded by ENPP2. KEGG R07388; MetaNetX MNXR191297.
- 1-alkyl-2-acetyl-sn-glycerol + CDP-choline <-> 2-acetyl-1-alkyl-sn-glycero-3-phosphocholine + CMP + H+ in the cytosol. CDP-choline:1-alkyl-2-acetylglycerol cholinephosphotransferase (EC 2.7.8.2), encoded by CHPT1 or CEPT1. KEGG R04321; MetaNetX MNXR148659.
- 2 H+ + 2 NADPH + acyl-CoA pool -> CoA + 2 NADP+ + Hydroxy Alkyl Chain in the peroxisome. fatty acyl-CoA reduction (EC 1.2.1.84), encoded by FAR2 or FAR1. MetaNetX MNXR112893.